An integrated model of signal transduction via the AT1R and resultant physiologic effects within the cardiovascular system
When 7 transmembrane receptors are not  G protein–coupled receptors. Keshava Rajagopal, et al. J Clin Invest. 2005 Nov 1;115(11):2971-2974. PMC1265881, Figure 1

An integrated model of signal transduction via the AT1R and resultant physiologic effects within the cardiovascular system. Upon agonist ligand (Ang II) binding to the AT1R, both G protein–dependent and G protein–independent signaling pathways are activated. The AT1R is principally coupled to Gαq, as illustrated, but may also couple to Gαi (not shown). Agonist-induced Gαq activation results in activation of phospholipase C (PLC), which catalyzes breakdown of the membrane lipid phosphatidylinositol-4,5-bisphosphate (PIP2) into inositol triphosphate (IP3) and diacylglycerol (DAG), which respectively act to increase cytosolic Ca2+ concentrations and to activate PKC. Proximally, a series of events results in the inhibition of initiation of Gαq-mediated signaling (desensitization). Agonist-ligand binding induces GRKs to catalyze cytoplasmic serine/threonine phosphorylation, which enhances binding of β-arrestin to the AT1R cytoplasmic tail; this sterically inhibits Gαq coupling to the AT1R. β-arrestin also serves as a scaffold for signaling effectors such as Src, resulting in downstream activation of cytoplasmic ERK. Also, as illustrated, AT1R induces activation of the JAK/STAT pathway. Upon ligand stimulation, the multifunctional enzyme PI3K is recruited to the plasma membrane by interactions with GRK2 (). In addition to its protein kinase activity, PI3K functions to catalyze the conversion of PIP2 to phoshatidylinositol-3,4,5-triphosphate (PIP3) to promote 7TMR internalization (). Both G protein–dependent and –independent pathways have distinct physiologic and pathophysiologic effects, as shown. The acute physiologic effects of G protein–independent signaling via AT1R as well as the chronic physiologic effects of G protein–independent signaling on ventricular function and systemic/pulmonary hemodynamics are unknown. The novel physiologic findings of Zhai et al. () are each listed and indicated with an asterisk.
